# Arachidonate
KEGG compound C00219
Also called: Arachidonic acid; (5Z,8Z,11Z,14Z)-Icosatetraenoic acid; cis-5,8,11,14-Eicosatetraenoic acid; 5Z,8Z,11Z,14Z-Eicosatetraenoic acid; (5Z,8Z,11Z,14Z)-Icosa-5,8,11,14-tetraenoic acid

## Properties
  Formula: C20H32O2
  Exact mass: 304.2402
  Mol weight: 304.47

## Reactions
  Phosphatidylcholine + H2O <=> 1-Acyl-sn-glycero-3-phosphocholine + Arachidonate (R01317, EC 3.1.1.4)
  Arachidonate + 2 Oxygen <=> Prostaglandin G2 (R01590, EC 1.14.99.1)
  Arachidonate + Oxygen <=> 15(S)-HPETE (R01593, EC 1.13.11.33)
  Arachidonate + Oxygen <=> 8(R)-HPETE (R01594, EC 1.13.11.40)
  Arachidonate + Oxygen <=> 5(S)-HPETE (R01595, EC 1.13.11.34)
  Arachidonate + Oxygen <=> 12(S)-HPETE (R01596, EC 1.13.11.31)
  ATP + Arachidonate + CoA <=> AMP + Diphosphate + Arachidonyl-CoA (R01598, EC 6.2.1.15)
  Arachidonate + Reduced acceptor + 2 Oxygen <=> Prostaglandin H2 + Acceptor + H2O (R01599, EC 1.14.99.1)
  Arachidonate + Oxygen <=> 12(R)-HPETE (R07038, EC 1.13.11.-)
  Arachidonate + [Reduced NADPH---hemoprotein reductase] + Oxygen <=> 20-HETE + [Oxidized NADPH---hemoprotein reductase] + H2O (R07041, EC 1.14.14.80)
  Arachidonate + [Reduced NADPH---hemoprotein reductase] + Oxygen <=> 19(S)-HETE + [Oxidized NADPH---hemoprotein reductase] + H2O (R07046, EC 1.14.14.1, 1.14.14.80)
  Arachidonate + Oxygen <=> 11(R)-HPETE (R07047, EC 1.13.11.-)
  Arachidonate + Oxygen + NADPH + H+ <=> 14,15-EET + NADP+ + H2O (R07048, EC 1.14.14.1, 1.14.14.-)
  Arachidonate + Oxygen <=> 9(S)-HPETE (R07049, EC 1.13.11.-)
  Arachidonate + Oxygen + NADPH + H+ <=> 11,12-EET + NADP+ + H2O (R07050, EC 1.14.14.1, 1.14.14.-)
  Arachidonate + Oxygen + NADPH + H+ <=> 8,9-EET + NADP+ + H2O (R07051, EC 1.14.14.1, 1.14.14.-)
  Arachidonate + Oxygen + NADPH + H+ <=> 5,6-EET + NADP+ + H2O (R07052, EC 1.14.14.1, 1.14.14.-)
  Arachidonate + Oxygen <=> 8(S)-HPETE (R07053, EC 1.13.11.-)
  Arachidonate + Oxygen + NADPH + H+ <=> 16(R)-HETE + NADP+ + H2O (R07054, EC 1.14.14.1)
  Arachidonyl-CoA + H2O <=> CoA + Arachidonate (R08183, EC 3.1.2.2)
  Arachidonate + Oxygen <=> Leukotriene A4 + H2O (R08527, EC 1.13.11.34)
  Anandamide + H2O <=> Arachidonate + Ethanolamine (R09536, EC 3.5.1.99)

## Pathways
  Arachidonic acid metabolism (map00590)
  Linoleic acid metabolism (map00591)
  Biosynthesis of unsaturated fatty acids (map01040)
  Metabolic pathways (map01100)
  Ferroptosis (map04216)
  Necroptosis (map04217)
  Vascular smooth muscle contraction (map04270)
  Platelet activation (map04611)
  Fc epsilon RI signaling pathway (map04664)
  Fc gamma R-mediated phagocytosis (map04666)
  Retrograde endocannabinoid signaling (map04723)
  Serotonergic synapse (map04726)
  Long-term depression (map04730)
  Phototransduction - fly (map04745)
  Inflammatory mediator regulation of TRP channels (map04750)
  GnRH signaling pathway (map04912)
  Ovarian steroidogenesis (map04913)
  Oxytocin signaling pathway (map04921)
  Regulation of lipolysis in adipocytes (map04923)
  Aldosterone synthesis and secretion (map04925)
  Leishmaniasis (map05140)
  Amoebiasis (map05146)
  Eicosanoids (map07034)

## Networks
  Ferroptosis (nt06525)

## Classification
  Compounds with biological roles > Lipids > Fatty acids > Unsaturated fatty acids
  Lipids > FA  Fatty acyls > FA01 Fatty Acids and Conjugates > FA0103 Unsaturated fatty acids > Polyunsaturated fatty acids

## Cross-references
  CAS: 506-32-1
  PubChem: 3519
  ChEBI: 15843
  LIPIDMAPS: LMFA01030001
  KNApSAcK: C00000388
  PDB-CCD: ACD[PDBj]
  J-GLOBAL: J12.228I
